Diamide
organism not stated, Comparative Toxicogenomics Database, MeSH D003958

Interactions in context:
- [Diamide co-treated with Calcimycin co-treated with Arachidonic Acid] results in increased activity of ALOX5 protein (PMID 11698504)
- Diamide inhibits the reaction [TNF protein results in increased phosphorylation of NFKBIA protein] (PMID 16863996)

Effects on cell and tissue processes:
- Diamide promotes the reaction [TNF protein results in increased apoptotic process], in Hepatocytes, Cells, Cultured (PMID 16863996)
- [Diamide co-treated with Ionophores co-treated with Arachidonic Acid] affects positive regulation of stress-activated MAPK cascade, in B-Lymphocytes, Cell Line (PMID 11698504)
- Diamide affects response to oxidative stress (PMID 11698504)
- SB 203580 inhibits the reaction [Diamide affects response to stress], in B-Lymphocytes, Cell Line (PMID 11698504)
